Glycan: (Gal)2 (GlcNAc)4 (Man)3 (Neu5Ac)1 (Asn)1
KEGG glycan G00203

## Properties
Mass: 1914.7 (Asn)
Composition: (Gal)2 (GlcNAc)4 (Man)3 (Neu5Ac)1 (Asn)1
